Dimaprit
Canis lupus familiaris, Comparative Toxicogenomics Database, MeSH D017259

Effects on cell and tissue processes:
- [Dimaprit binds to and results in increased activity of HRH2 protein] inhibits the reaction [Pentagastrin results in increased histamine secretion mediated by immunoglobulin], in Stomach (PMID 9324162)
- Dimaprit results in decreased regulation of blood pressure, in Blood Vessels (PMID 44456)
